N-(2-hydroxytetracosanoyl)-(4R)-hydroxysphinganine (cpd39921) in ModelSEED biochemistry

formula C42H85NO5, charge 0; SMILES CCCCCCCCCCCCCCCCCCCCCCC(O)C(=O)N[C@@H](CO)[C@H](O)[C@H](O)CCCCCCCCCCCCCC; InChIKey ZFUXWVVVWGWGPQ-KGXKBISVSA-N

Synonyms: 2-hydroxy-N-[(2S,3S,4R)-1,3,4-trihydroxyoctadecan-2-yl]tetracosanamide; Cer(t18:0/24:0(2-OH)); N-(2-hydroxytetracosanoyl)-4R-hydroxysphinganine; N-(2-hydroxytetracosanoyl)-phytoceramide; cer3_24; ceramide-3 (phytosphingosine:N-C24:2OH)

ChEBI 52373

Formed in:
- NADPH + O2 + H+ + N-tetracosanoyl-4-hydroxysphinganine => H2O + NADP + N-(2-hydroxytetracosanoyl)-(4R)-hydroxysphinganine (rxn50220)
Consumed in:
- NADPH + O2 + H+ + N-(2-hydroxytetracosanoyl)-(4R)-hydroxysphinganine => H2O + NADP + (4S)-N-(2,3-dihydroxytetracosanoyl)-4-hydroxysphinganine (rxn50222)